Causal activity model. Organism: Danio rerio.

1. ATP binding, enabled by p2rx4a [direct assay: PMID 33901491]

Gene products: p2rx4a

Model: ATP binding enabled by p2rx4a (D.rerio)